phospholipid desaturation

Organism: Arabidopsis thaliana
Source: AraCyc 15.0

Steps:
1. 1-oleoyl-2-oleoyl-phosphatidylcholine + oxygen + 2 ferrocytochrome b5 + 2 H+ => 1-linoleoyl-2-oleoyl-phosphatidylcholine + 2 H2O + 2 ferricytochrome b5 (EC 1.14.19.22; RXN-8320)
   enzyme: ω-6-oleate desaturase, encoded by fad2 (AT3G12120.1); located in endoplasmic reticulum; evidence: experimental, PMID 8685264
2. 1-linoleoyl-2-oleoyl-phosphatidylcholine + oxygen + 2 ferrocytochrome b5 + 2 H+ => 1-α-linolenoyl-2-oleoyl-phosphatidylcholine + 2 H2O + 2 ferricytochrome b5 (EC 1.14.19.25; RXN-8321)
   enzyme: linoleate desaturase, encoded by fad3 (AT2G29980.1); located in endoplasmic reticulum; evidence: experimental, PMID 8102138
3. 1-α-linolenoyl-2-oleoyl-phosphatidylcholine + oxygen + 2 ferrocytochrome b5 + 2 H+ => 1-α-linolenoyl-2-linoleoyl-phosphatidylcholine + 2 H2O + 2 ferricytochrome b5 (EC 1.14.19.22; RXN-8330)
   enzyme: ω-6-oleate desaturase, encoded by fad2 (AT3G12120.1); located in endoplasmic reticulum; evidence: experimental, PMID 8685264
4. 1-oleoyl-2-oleoyl-phosphatidylcholine + oxygen + 2 ferrocytochrome b5 + 2 H+ => 1-oleoyl-2-linoleoyl-phosphatidylcholine + 2 H2O + 2 ferricytochrome b5 (EC 1.14.19.22; RXN-8327)
   enzyme: ω-6-oleate desaturase, encoded by fad2 (AT3G12120.1); located in endoplasmic reticulum; evidence: experimental, PMID 8685264
5. 1-oleoyl-2-linoleoyl-phosphatidylcholine + oxygen + 2 ferrocytochrome b5 + 2 H+ => 1-linoleoyl-2-linoleoyl-phosphatidylcholine + 2 H2O + 2 ferricytochrome b5 (EC 1.14.19.22; RXN-8322)
   enzyme: ω-6-oleate desaturase, encoded by fad2 (AT3G12120.1); located in endoplasmic reticulum; evidence: experimental, PMID 8685264
6. 1-linoleoyl-2-linoleoyl-phosphatidylcholine + oxygen + 2 ferrocytochrome b5 + 2 H+ => 1-α-linolenoyl-2-linoleoyl-phosphatidylcholine + 2 H2O + 2 ferricytochrome b5 (EC 1.14.19.25; RXN-8323)
   enzyme: linoleate desaturase, encoded by fad3 (AT2G29980.1); located in endoplasmic reticulum; evidence: experimental, PMID 8102138
7. 1-α-linolenoyl-2-linoleoyl-phosphatidylcholine + oxygen + 2 ferrocytochrome b5 + 2 H+ => 1-α-linolenoyl-2-α-linolenoyl-phosphatidylcholine + 2 H2O + 2 ferricytochrome b5 (EC 1.14.19.25; RXN-8331)
   enzyme: linoleate desaturase, encoded by fad3 (AT2G29980.1); located in endoplasmic reticulum; evidence: experimental, PMID 8102138
   follows step 3
8. 1-oleoyl-2-linoleoyl-phosphatidylcholine + oxygen + 2 ferrocytochrome b5 + 2 H+ => 1-oleoyl-2-α-linolenoyl-phosphatidylcholine + 2 H2O + 2 ferricytochrome b5 (EC 1.14.19.25; RXN-8326)
   enzyme: linoleate desaturase, encoded by fad3 (AT2G29980.1); located in endoplasmic reticulum; evidence: experimental, PMID 8102138
   follows step 4
9. 1-oleoyl-2-α-linolenoyl-phosphatidylcholine + oxygen + 2 ferrocytochrome b5 + 2 H+ => 1-linoleoyl-2-α-linolenoyl-phosphatidylcholine + 2 H2O + 2 ferricytochrome b5 (EC 1.14.19.22; RXN-8324)
   enzyme: ω-6-oleate desaturase, encoded by fad2 (AT3G12120.1); located in endoplasmic reticulum; evidence: experimental, PMID 8685264
10. 1-linoleoyl-2-oleoyl-phosphatidylcholine + oxygen + 2 ferrocytochrome b5 + 2 H+ => 1-linoleoyl-2-linoleoyl-phosphatidylcholine + 2 H2O + 2 ferricytochrome b5 (EC 1.14.19.22; RXN-8328)
   enzyme: ω-6-oleate desaturase, encoded by fad2 (AT3G12120.1); located in endoplasmic reticulum; evidence: experimental, PMID 8685264
   follows step 1
11. 1-linoleoyl-2-linoleoyl-phosphatidylcholine + oxygen + 2 ferrocytochrome b5 + 2 H+ => 1-linoleoyl-2-α-linolenoyl-phosphatidylcholine + 2 H2O + 2 ferricytochrome b5 (EC 1.14.19.25; RXN-8329)
   enzyme: linoleate desaturase, encoded by fad3 (AT2G29980.1); located in endoplasmic reticulum; evidence: experimental, PMID 8102138
   follows step 5
12. 1-linoleoyl-2-α-linolenoyl-phosphatidylcholine + oxygen + 2 ferrocytochrome b5 + 2 H+ => 1-α-linolenoyl-2-α-linolenoyl-phosphatidylcholine + 2 H2O + 2 ferricytochrome b5 (EC 1.14.19.25; RXN-8325)
   enzyme: linoleate desaturase, encoded by fad3 (AT2G29980.1); located in endoplasmic reticulum; evidence: experimental, PMID 8102138
   follows step 9
13. 1-oleoyl-2-palmitoyl-phosphatidylglycerol + oxygen + 2 reduced ferredoxin [iron-sulfur] cluster + 2 H+ => 1-linoleoyl-2-palmitoyl-phosphatidylglycerol + 2 H2O + 2 oxidized ferredoxin [iron-sulfur] cluster (EC 1.14.19.23; RXN-8316)
   enzyme: ω-6 fatty acid desaturase, encoded by fad6 (AT4G30950.1); located in chloroplast; evidence: experimental, PMID 7846158
14. 1-linoleoyl-2-palmitoyl-phosphatidylglycerol + oxygen + 2 reduced ferredoxin [iron-sulfur] cluster + 2 H+ => 1-α-linolenoyl-2-palmitoyl-phosphatidylglycerol + 2 H2O + 2 oxidized ferredoxin [iron-sulfur] cluster (EC 1.14.19.35; RXN-8317)
   enzyme: ω-3 fatty acid desaturase, encoded by fad8 (AT5G05580.1); located in chloroplast; evidence: experimental, PMID 7846164
   enzyme: ω-3 fatty acid desaturase, encoded by fad7 (AT3G11170.1); located in chloroplast; evidence: experimental, PMID 8226956
15. 1-α-linolenoyl-2-palmitoyl-phosphatidylglycerol + oxygen + 2 reduced ferredoxin [iron-sulfur] cluster + 2 H+ => 1-α-linolenoyl-2-(3E)-hexadecenoyl-phosphatidylglycerol + 2 H2O + 2 oxidized ferredoxin [iron-sulfur] cluster (EC 1.14.19.43; RXN-8319)
   enzyme: AT1G62190.1, encoded by AT1G62190.1; evidence: computational
   enzyme: AT2G22890.1, encoded by AT2G22890.1; evidence: computational
   enzyme: palmitate trans-delta3 desaturase, encoded by fad4 (AT4G27030.1); located in chloroplast; evidence: experimental
16. 1-oleoyl-2-palmitoyl-phosphatidylglycerol + oxygen + 2 reduced ferredoxin [iron-sulfur] cluster + 2 H+ => 1-oleoyl-2-(3E)-hexadecenoyl-phosphatidylglycerol + 2 H2O + 2 oxidized ferredoxin [iron-sulfur] cluster (EC 1.14.19.43; RXN-1725)
   enzyme: AT1G62190.1, encoded by AT1G62190.1; evidence: computational
   enzyme: palmitate trans-delta3 desaturase, encoded by fad4 (AT4G27030.1); located in chloroplast; evidence: experimental
   enzyme: AT2G22890.1, encoded by AT2G22890.1; evidence: computational
17. 1-oleoyl-2-(3E)-hexadecenoyl-phosphatidylglycerol + oxygen + 2 reduced ferredoxin [iron-sulfur] cluster + 2 H+ => 1-linoleoyl-2-(3E)-hexadecenoyl-phosphatidylglycerol + 2 H2O + 2 oxidized ferredoxin [iron-sulfur] cluster (EC 1.14.19.23; RXN-1726)
   enzyme: omega-6 fatty acid desaturase, encoded by fad6 (AT4G30950.1); located in chloroplast; evidence: experimental, PMID 10677432. Note: 1-18:1-2-16:0-sn-glycerol-3-phosphate is an alternative substrate, and the alternative product is 1-18:2-2-16:0-sn-glycerol-3-phosphate.
18. 1-linoleoyl-2-palmitoyl-phosphatidylglycerol + oxygen + 2 reduced ferredoxin [iron-sulfur] cluster + 2 H+ => 1-linoleoyl-2-(3E)-hexadecenoyl-phosphatidylglycerol + 2 H2O + 2 oxidized ferredoxin [iron-sulfur] cluster (EC 1.14.19.43; RXN-8318)
   enzyme: AT1G62190.1, encoded by AT1G62190.1; evidence: computational
   enzyme: palmitate trans-delta3 desaturase, encoded by fad4 (AT4G27030.1); located in chloroplast; evidence: experimental
   enzyme: AT2G22890.1, encoded by AT2G22890.1; evidence: computational
   follows step 13
19. 1-linoleoyl-2-(3E)-hexadecenoyl-phosphatidylglycerol + oxygen + 2 reduced ferredoxin [iron-sulfur] cluster + 2 H+ => 1-α-linolenoyl-2-(3E)-hexadecenoyl-phosphatidylglycerol + 2 H2O + 2 oxidized ferredoxin [iron-sulfur] cluster (EC 1.14.19.35; RXN-1727)
   enzyme: omega-3 fatty acid desaturase, encoded by fad8 (AT5G05580.1); located in chloroplast; evidence: experimental
   enzyme: omega-3 fatty acid desaturase, encoded by fad7 (AT3G11170.1); located in chloroplast; evidence: experimental, PMID 8226956, 10677432. Note: 1-18:2-2-16:0-sn-glycerol-3-phosphate is an alternative substrate, and the alternative product is 1-18:3-2-16:0-sn-glycerol-3-phosphate.
   follows step 17
20. 1-palmitoyl-2-oleoyl-phosphatidylcholine + oxygen + 2 ferrocytochrome b5 + 2 H+ => 1-palmitoyl-2-linoleoyl-phosphatidylcholine + 2 H2O + 2 ferricytochrome b5 (EC 1.14.19.22; RXN-8360)
   enzyme: ω-6 oleate desaturase, encoded by fad2 (AT3G12120.1); located in endoplasmic reticulum; evidence: experimental, PMID 8685264
21. 1-palmitoyl-2-linoleoyl-phosphatidylcholine + oxygen + 2 ferrocytochrome b5 + 2 H+ => 1-palmitoyl-2-α-linolenoyl-phosphatidylcholine + 2 H2O + 2 ferricytochrome b5 (EC 1.14.19.25; RXN-8361)
   enzyme: linoleate desaturase, encoded by fad3 (AT2G29980.1); located in endoplasmic reticulum; evidence: experimental, PMID 8102138

Genes (9): FAD2, FAD3, FAD6, FAD8, FAD7, AT1G62190, AT2G22890, FADA, FdC1

Identifier: PWY-762
Synonyms: fatty acid desaturation; polyunsaturated phospholipid biosynthesis
Pathway class: Phospholipid Biosynthesis
Evidence: experimental
References: PMID 10677432

Summary:
Fatty acids constitute a major component of plant membranes in the form of glycerolipids, mainly phosphoglycerolipids and glycosylglycerolipids. The majority of them have C16 or C18 carbon chains and are attached to the sn-1 and sn-2 positions of the glycerol backbone. In Arabidopsis, the major fatty acids are C16:0, C16:1, C16:2, C16:3, C18:1, C18:2, and C18:3. Unsaturated fatty acids are significant to membrane functions such as photosynthesis and cold tolerance. C16:3 and C18:3 together make up more than 90% of the fatty acid content of monogalactosyldiacylglycerol (MGDG), a major glycosylglycerolipid of leaf chloroplast membranes. 

C18:1 is desaturated from C18:0 in the form of stearoyl-ACP (oleate biosynthesis I (plants)) and is subsequently incorporated into glycerolipids. The rest of the unsaturated fatty acids, C16:1, C16:2, C16:3, C18:2 and C18:3, on the other hand, are desaturated from C16:0 or C18:1 after C16:0 and C18:1 are incorporated into glycerolipids. These latter desaturation processes are catalyzed by membrane-bound fatty acid desaturases, and occur in chloroplasts and ER. Fatty acid desaturation is best studied in Arabidopsis using desaturase mutants. 

The desaturation of phosphatidylglycerol occurs in the chloroplast, and the desaturation of phosphatidylcholine occurs in the ER. Note that desaturation occurs on both sn-1 and sn-2 acyl chains, and that the order of the desaturation steps on one chain versus the other is not known. Here, all the possible steps are presented.
